TRIB1 (tribbles homolog 1 (Drosophila))
Signalling relations curated in SPIKE. Organism: Homo sapiens.

Upstream: MIR122 inhibits (-) TRIB1. Luciferase activity assay [Tsai 2009, PMID 19296470]
Interacts with: MAP2K4 (Y2H) [PMID 15299019, 17145710]; ALOX12 (Y2H) [PMID 10727209]; MAP2K1 (Y2H) [PMID 15299019, 17145710]